Compound: 19-Norandrostenedione
KEGG compound C14500
Also called: Delta4-Estrene-3,17-dione

## Properties
* Formula: C18H24O2
* Exact mass: 272.1776
* Mol weight: 272.38

## Cross-references
* CAS: 734-32-7
* PubChem: 17395500
* NIKKAJI: J38.938B
